AGO3: pathway-derived functional interactions
Reactome functional interaction network. Organism: Homo sapiens.

- AGO3 is functionally linked, without direction, to [same complex, same reaction, shared input] TNRC6A, TNRC6B, TNRC6C.
- AGO3 is functionally linked, without direction, to [same complex, same reaction] MOV10.
- AGO3 is functionally linked, without direction, to [same reaction] AGO1, AGO2, AGO4.